Lysophosphatidic acid receptor 4 (LPAR4, UniProt Q99677)

Organism: Homo sapiens

Reactions it takes part in:
[Gα:Guanosine diphosphate:Gβγ:Lysophosphatidic acid receptor 4] => Gβγ + [Guanosine triphosphate:Gα] + [Lysophosphatidic acid:Lysophosphatidic acid receptor 4]

Regulation:
Lysophosphatidic acid activates (+) [Gα:Guanosine diphosphate:Gβγ:Lysophosphatidic acid receptor 4]

Function:
Receptor for lysophosphatidic acid (LPA), a mediator of diverse cellular activities. Transduces a signal by increasing the intracellular calcium ions and by stimulating adenylyl cyclase activity. The rank order of potency for agonists of this receptor is 1-oleoyl- > 1-stearoyl- > 1-palmitoyl- > 1-myristoyl- > 1- alkyl- > 1-alkenyl-LPA